proatranorin IV (cpd47006) in ModelSEED biochemistry

formula C19H20O8, charge 0, mass 376.362; SMILES COC(=O)c1c(C)cc(OC(=O)c2c(C)cc(O)c(CO)c2O)c(C)c1O; InChIKey WHDBRSOTWRZEGF-UHFFFAOYSA-N

MetaCyc CPD-25210

Formed in:
- O2 + Reduced flavin + proatranorin I <=> H2O + H+ + Flavin + proatranorin IV (rxn57855)
Consumed in:
- O2 + Reduced flavin + proatranorin IV <=> 2 H2O + H+ + Flavin + atranorin (rxn58740)
- O2 + Reduced flavin + proatranorin IV <=> H2O + H+ + Flavin + proatranorin V (rxn60285)